Reactions of EC class no EC number outside named pathways (BKMS-react) (part 12 of 12)

1978. deoxycholate + Na+ = deoxycholate + Na+
   enzyme: no enzyme assigned
   note: natural substrates
   ids: MetaCyc TRANS-RXN-349
1979. D-glucuronate + H+ = D-glucuronate + H+
   enzyme: no enzyme assigned
   note: natural substrates
   ids: MetaCyc TRANS-RXN-35
1980. nalidixate + H+ = nalidixate + H+
   enzyme: no enzyme assigned
   note: natural substrates
   ids: MetaCyc TRANS-RXN-350,TRANS-RXN-363
1981. sulfadiazine + H+ = sulfadiazine + H+
   enzyme: no enzyme assigned
   note: natural substrates
   ids: MetaCyc TRANS-RXN-351
1982. deoxycholate + H+ = deoxycholate + H+
   enzyme: no enzyme assigned
   note: natural substrates
   ids: MetaCyc TRANS-RXN-352,TRANS-RXN-365,TRANS-RXN0-589
1983. novobiocin + H+ = novobiocin + H+
   enzyme: no enzyme assigned
   note: natural substrates
   ids: MetaCyc TRANS-RXN-353
1984. 3,6-diamino-10-methylacridinium + H+ = 3,6-diamino-10-methylacridinium + H+
   enzyme: no enzyme assigned
   note: natural substrates
   ids: MetaCyc TRANS-RXN-354
1985. hexane + H+ = hexane + H+
   enzyme: no enzyme assigned
   note: natural substrates
   ids: MetaCyc TRANS-RXN-355
1986. decanoate + H+ = decanoate + H+
   enzyme: no enzyme assigned
   note: natural substrates
   ids: MetaCyc TRANS-RXN-356
1987. enterobactin + H+ = enterobactin + H+
   enzyme: no enzyme assigned
   note: natural substrates
   ids: MetaCyc TRANS-RXN-357,TRANS-RXN0-496
1988. gentamicin + H+ = gentamicin + H+
   enzyme: no enzyme assigned
   note: natural substrates
   ids: MetaCyc TRANS-RXN-360
1989. D-xylonate = D-xylonate
   enzyme: no enzyme assigned
   note: natural substrates
   ids: MetaCyc TRANS-RXN-361
1990. thymine + H+ = thymine + H+
   enzyme: no enzyme assigned
   note: natural substrates
   ids: MetaCyc TRANS-RXN-362
1991. erythromycin + H+ = erythromycin + H+
   enzyme: no enzyme assigned
   note: natural substrates
   ids: MetaCyc TRANS-RXN-367
1992. cetylpyridinium + H+ = cetylpyridinium + H+
   enzyme: no enzyme assigned
   note: natural substrates
   ids: MetaCyc TRANS-RXN-368
1993. guanidinium + H+ = guanidinium + H+
   enzyme: no enzyme assigned
   note: natural substrates
   ids: MetaCyc TRANS-RXN-369
1994. beta-lactam = beta-lactam
   enzyme: no enzyme assigned
   note: natural substrates
   ids: MetaCyc TRANS-RXN-380
1995. phosphinate = phosphinate
   enzyme: no enzyme assigned
   note: natural substrates
   ids: MetaCyc TRANS-RXN-381
1996. D-selenomethionine + ATP + H2O = D-selenomethionine + ADP + phosphate + H+
   enzyme: no enzyme assigned
   note: natural substrates
   ids: MetaCyc TRANS-RXN-383
1997. 5-aminopentanoate + H+ = 5-aminopentanoate + H+
   enzyme: no enzyme assigned
   note: natural substrates
   ids: MetaCyc TRANS-RXN-384
1998. lyso-cardiolipin = lyso-cardiolipin
   enzyme: no enzyme assigned
   note: natural substrates
   ids: MetaCyc TRANS-RXN-387
1999. dityrosine + H+ = dityrosine + H+
   enzyme: no enzyme assigned
   note: natural substrates
   ids: MetaCyc TRANS-RXN-388
2000. tetracycline = tetracycline
   enzyme: no enzyme assigned
   note: natural substrates
   ids: MetaCyc TRANS-RXN-391
2001. aerobactin = aerobactin
   enzyme: no enzyme assigned
   note: natural substrates
   ids: MetaCyc TRANS-RXN-392
2002. peptide + ATP + H2O = peptide + ADP + phosphate + H+
   enzyme: no enzyme assigned
   note: natural substrates, generic
   ids: MetaCyc TRANS-RXN-398
2003. L-lysine + H+ = L-lysine + H+
   enzyme: no enzyme assigned
   note: natural substrates
   ids: MetaCyc TRANS-RXN-401
2004. trehalose monomycolate + H+ = trehalose monomycolate + H+
   enzyme: no enzyme assigned
   note: This reaction imperfectly represents the proton motive force dependent flipping of trehalose monomycolates across a plasma membrane.; natural substrates
   ids: MetaCyc TRANS-RXN-404
2005. fosmidomycin + H+ = fosmidomycin + H+
   enzyme: no enzyme assigned
   note: natural substrates
   ids: MetaCyc TRANS-RXN-41
2006. N-beta-aspartyl-L-arginine = N-beta-aspartyl-L-arginine
   enzyme: no enzyme assigned
   note: natural substrates
   ids: MetaCyc TRANS-RXN-411
2007. preQ0 = preQ0
   enzyme: no enzyme assigned
   note: natural substrates
   ids: MetaCyc TRANS-RXN-412
2008. nitrate + H+ = nitrate + H+
   enzyme: no enzyme assigned
   note: natural substrates
   ids: MetaCyc TRANS-RXN-413
2009. 2,7-anhydro-alpha-N-acetylneuraminate + H+ = 2,7-anhydro-alpha-N-acetylneuraminate + H+
   enzyme: no enzyme assigned
   note: natural substrates
   ids: MetaCyc TRANS-RXN-415
2010. Fe2+ + GTP + H2O = Fe2+ + GDP + phosphate + H+
   enzyme: no enzyme assigned
   note: natural substrates
   ids: MetaCyc TRANS-RXN-424
2011. putrescine + H+ = putrescine + H+
   enzyme: no enzyme assigned
   note: natural substrates
   ids: MetaCyc TRANS-RXN-425
2012. cadaverine + H+ = cadaverine + H+
   enzyme: no enzyme assigned
   note: natural substrates
   ids: MetaCyc TRANS-RXN-426
2013. beta-lactam + H+ = beta-lactam + H+
   enzyme: no enzyme assigned
   note: natural substrates
   ids: MetaCyc TRANS-RXN-427
2014. alpha-D-GalA-(1rarr3)-alpha-D-GalA-(1rarr3)-beta-D-GlcNAc-(1rarr4)-[beta-D-Gal-(1rarr3)]-alpha-D-GalNAc-PP-undecaprenol = alpha-D-GalA-(1rarr3)-alpha-D-GalA-(1rarr3)-beta-D-GlcNAc-(1rarr4)-[beta-D-Gal-(1rarr3)]-alpha-D-GalNAc-PP-undecaprenol
   enzyme: no enzyme assigned
   note: natural substrates
   ids: MetaCyc TRANS-RXN-429
2015. H+ + drug = H+ + drug
   enzyme: no enzyme assigned
   note: natural substrates
   ids: MetaCyc TRANS-RXN-44
2016. L-carnitine + ATP + H2O = L-carnitine + ADP + phosphate + H+
   enzyme: no enzyme assigned
   note: natural substrates
   ids: MetaCyc TRANS-RXN-450
2017. guanosine + ATP + H2O = guanosine + ADP + phosphate + H+
   enzyme: no enzyme assigned
   note: natural substrates
   ids: MetaCyc TRANS-RXN-451
2018. acetate = acetate
   enzyme: no enzyme assigned
   note: natural substrates
   ids: MetaCyc TRANS-RXN-455
2019. S-methyl-L-cysteine + ATP + H2O = S-methyl-L-cysteine + ADP + phosphate + H+
   enzyme: no enzyme assigned
   note: natural substrates
   ids: MetaCyc TRANS-RXN-456
2020. chromate + H+ = chromate + H+
   enzyme: no enzyme assigned
   note: natural substrates
   ids: MetaCyc TRANS-RXN-460
2021. fluoroquinolone + H+ = fluoroquinolone + H+
   enzyme: no enzyme assigned
   note: natural substrates
   ids: MetaCyc TRANS-RXN-461
2022. lipoprotein + ATP + H2O = lipoprotein + ADP + phosphate
   enzyme: no enzyme assigned
   note: natural substrates, protein
   ids: MetaCyc TRANS-RXN-463
2023. iron(III) brucebactin + ATP + H2O = iron(III) brucebactin + ADP + phosphate + H+
   enzyme: no enzyme assigned
   note: natural substrates
   ids: MetaCyc TRANS-RXN-464
2024. protoheme + H+ = protoheme + H+
   enzyme: no enzyme assigned
   note: natural substrates
   ids: MetaCyc TRANS-RXN-466
2025. unfolded protein + H+ + ATP + H2O = unfolded protein + H+ + ADP + phosphate + H+
   enzyme: no enzyme assigned
   note: natural substrates, protein
   ids: MetaCyc TRANS-RXN-468
2026. ribonucleoside triphosphate + H+ = ribonucleoside triphosphate + H+
   enzyme: no enzyme assigned
   note: natural substrates, nucleotide
   ids: MetaCyc TRANS-RXN-470
2027. NAD+ + ADP + phosphate = NAD+ + ADP + phosphate
   enzyme: no enzyme assigned
   note: natural substrates
   ids: MetaCyc TRANS-RXN-471
2028. lipid II + H+ = lipid II + H+
   enzyme: no enzyme assigned
   note: This reaction represents (imperfectly) lipid II flippase activity - the PMF dependent movement or 'flipping' of lipid II from the inner leaflet of a bilayer membrane to the outer leaflet.; natural substrates
   ids: MetaCyc TRANS-RXN-473
2029. 2'-deoxyguanosine + H+ = 2'-deoxyguanosine + H+
   enzyme: no enzyme assigned
   note: natural substrates
   ids: MetaCyc TRANS-RXN-475
2030. ADP-alpha-D-glucose + H+ = ADP-alpha-D-glucose + H+
   enzyme: no enzyme assigned
   note: natural substrates
   ids: MetaCyc TRANS-RXN-476
2031. monovalent inorganic cation + H+ = monovalent inorganic cation + H+
   enzyme: no enzyme assigned
   note: natural substrates
   ids: MetaCyc TRANS-RXN-479
2032. 4-aminobutanoate + ATP + H2O = 4-aminobutanoate + ADP + phosphate + H+
   enzyme: no enzyme assigned
   note: natural substrates
   ids: MetaCyc TRANS-RXN-480
2033. N,N,N''-triacetylchitotriose = N,N,N''-triacetylchitotriose
   enzyme: no enzyme assigned
   note: natural substrates
   ids: MetaCyc TRANS-RXN-481
2034. (S)-malate + (S)-lactate = (S)-malate + (S)-lactate
   enzyme: no enzyme assigned
   note: natural substrates
   ids: MetaCyc TRANS-RXN-482
2035. xenobiotic + H+ = xenobiotic + H+
   enzyme: no enzyme assigned
   note: natural substrates
   ids: MetaCyc TRANS-RXN-484
2036. gallate + pyrogallol = gallate + pyrogallol
   enzyme: no enzyme assigned
   note: natural substrates
   ids: MetaCyc TRANS-RXN-489
2037. lactate = lactate
   enzyme: no enzyme assigned
   note: natural substrates
   ids: MetaCyc TRANS-RXN-490,TRANS-RXN0-568
2038. double stranded DNA + ATP + H2O = double stranded DNA + ADP + phosphate + H+
   enzyme: no enzyme assigned
   note: natural substrates, nucleotide
   ids: MetaCyc TRANS-RXN-491
2039. S-(2-aminoethyl)-L-cysteine + H+ = S-(2-aminoethyl)-L-cysteine + H+
   enzyme: no enzyme assigned
   note: natural substrates
   ids: MetaCyc TRANS-RXN-492
2040. D-mannose + Na+ = D-mannose + Na+
   enzyme: no enzyme assigned
   note: natural substrates
   ids: MetaCyc TRANS-RXN-493
2041. D-galactose + Na+ = D-galactose + Na+
   enzyme: no enzyme assigned
   note: natural substrates
   ids: MetaCyc TRANS-RXN-494
2042. purine nucleoside + H+ = purine nucleoside + H+
   enzyme: no enzyme assigned
   note: natural substrates, nucleotide
   ids: MetaCyc TRANS-RXN-495
2043. thiosulfate = thiosulfate
   enzyme: no enzyme assigned
   note: natural substrates
   ids: MetaCyc TRANS-RXN-496
2044. Zn2+ + Fe2+ = Zn2+ + Fe2+
   enzyme: no enzyme assigned
   note: natural substrates
   ids: MetaCyc TRANS-RXN-499
2045. succinate + Na+ = succinate + Na+
   enzyme: no enzyme assigned
   note: natural substrates
   ids: MetaCyc TRANS-RXN-500
2046. citrate + Na+ = citrate + Na+
   enzyme: no enzyme assigned
   note: natural substrates
   ids: MetaCyc TRANS-RXN-501
2047. iron(III) vibriobactin + H+ = iron(III) vibriobactin + H+
   enzyme: no enzyme assigned
   note: natural substrates
   ids: MetaCyc TRANS-RXN-502
2048. cholate + H+ = cholate + H+
   enzyme: no enzyme assigned
   note: natural substrates
   ids: MetaCyc TRANS-RXN-503
2049. iron(III)-[N-(2,3-dihydroxybenzoyl)-L-serine trimer] complex + ATP + H2O = iron(III)-[N-(2,3-dihydroxybenzoyl)-L-serine trimer] complex + ADP + phosphate + H+
   enzyme: no enzyme assigned
   note: natural substrates
   ids: MetaCyc TRANS-RXN-506
2050. iron(III)-[(2,3-dihydroxybenzoylserine)2] complex + ATP + H2O = iron(III)-[(2,3-dihydroxybenzoylserine)2] complex + ADP + phosphate + H+
   enzyme: no enzyme assigned
   note: natural substrates
   ids: MetaCyc TRANS-RXN-507
2051. D-fructose + [PTS enzyme I]-Npi-phospho-L-histidine = D-fructose 1-phosphate + [PTS enzyme I]-L-histidine
   enzyme: no enzyme assigned
   note: natural substrates, protein
   ids: MetaCyc TRANS-RXN-508
2052. oxidized plastocyanin + semiplastoquinone + H+ = reduced plastocyanin + plastoquinone + H+
   enzyme: no enzyme assigned
   note: natural substrates, generic
   ids: MetaCyc TRANS-RXN-509
2053. N,N'-diacetylchitobiose + ATP + H2O = N,N'-diacetylchitobiose + ADP + phosphate + H+
   enzyme: no enzyme assigned
   note: natural substrates
   ids: MetaCyc TRANS-RXN-513
2054. H+ + L-phenylalanine = H+ + L-phenylalanine
   enzyme: no enzyme assigned
   note: natural substrates
   ids: MetaCyc TRANS-RXN-56
2055. H+ + 4-aminobutanoate = H+ + 4-aminobutanoate
   enzyme: no enzyme assigned
   note: natural substrates
   ids: MetaCyc TRANS-RXN-57
2056. H+ + L-lysine = H+ + L-lysine
   enzyme: no enzyme assigned
   note: natural substrates
   ids: MetaCyc TRANS-RXN-58
2057. H+ + 3-(3-hydroxyphenyl)propanoate = H+ + 3-(3-hydroxyphenyl)propanoate
   enzyme: no enzyme assigned
   note: natural substrates
   ids: MetaCyc TRANS-RXN-61
2058. H+ + D-alanine = H+ + D-alanine
   enzyme: no enzyme assigned
   note: natural substrates
   ids: MetaCyc TRANS-RXN-62A
2059. H+ + glycine = H+ + glycine
   enzyme: no enzyme assigned
   note: natural substrates
   ids: MetaCyc TRANS-RXN-62B
2060. cadaverine + L-lysine = cadaverine + L-lysine
   enzyme: no enzyme assigned
   note: natural substrates
   ids: MetaCyc TRANS-RXN-68
2061. H+ + putrescine = H+ + putrescine
   enzyme: no enzyme assigned
   note: natural substrates
   ids: MetaCyc TRANS-RXN-69
2062. H+ + L-serine = H+ + L-serine
   enzyme: no enzyme assigned
   note: natural substrates
   ids: MetaCyc TRANS-RXN-71
2063. H+ + L-tryptophan = H+ + L-tryptophan
   enzyme: no enzyme assigned
   note: natural substrates
   ids: MetaCyc TRANS-RXN-76
2064. H+ + L-tyrosine = H+ + L-tyrosine
   enzyme: no enzyme assigned
   note: natural substrates
   ids: MetaCyc TRANS-RXN-77
2065. Fe2+ = Fe2+
   enzyme: no enzyme assigned
   note: natural substrates
   ids: MetaCyc TRANS-RXN-8
2066. D-fructuronate + H+ = D-fructuronate + H+
   enzyme: no enzyme assigned
   note: natural substrates
   ids: MetaCyc TRANS-RXN-81
2067. H+ + Ag+ = H+ + Ag+
   enzyme: no enzyme assigned
   note: natural substrates
   ids: MetaCyc TRANS-RXN-90
2068. dodecyl sulfate + H+ = dodecyl sulfate + H+
   enzyme: no enzyme assigned
   note: natural substrates
   ids: MetaCyc TRANS-RXN-92
2069. H+ + melibiose = H+ + melibiose
   enzyme: no enzyme assigned
   note: natural substrates
   ids: MetaCyc TRANS-RXN-94
2070. Na+ + melibiose = Na+ + melibiose
   enzyme: no enzyme assigned
   note: natural substrates
   ids: MetaCyc TRANS-RXN-94A
2071. Li+ + melibiose = Li+ + melibiose
   enzyme: no enzyme assigned
   note: natural substrates
   ids: MetaCyc TRANS-RXN-94B
2072. H+ + D-glucoronoside = H+ + D-glucoronoside
   enzyme: no enzyme assigned
   note: natural substrates
   ids: MetaCyc TRANS-RXN-98
2073. H+ + choline = H+ + choline
   enzyme: no enzyme assigned
   note: natural substrates
   ids: MetaCyc TRANS-RXN-99
2074. protein = protein
   enzyme: no enzyme assigned
   note: natural substrates, protein
   ids: MetaCyc TRANS-RXN0-181
2075. H+ + Zn2+ = H+ + Zn2+
   enzyme: no enzyme assigned
   note: natural substrates
   ids: MetaCyc TRANS-RXN0-200
2076. succinate + citrate = citrate + succinate
   enzyme: no enzyme assigned
   note: natural substrates
   ids: MetaCyc TRANS-RXN0-201
2077. galactarate + H+ = galactarate + H+
   enzyme: no enzyme assigned
   note: natural substrates
   ids: MetaCyc TRANS-RXN0-203
2078. D-glucarate + H+ = D-glucarate + H+
   enzyme: no enzyme assigned
   note: natural substrates
   ids: MetaCyc TRANS-RXN0-204
2079. pyridoxine = pyridoxine
   enzyme: no enzyme assigned
   note: natural substrates
   ids: MetaCyc TRANS-RXN0-205
2080. H+ + D-gluconate = H+ + D-gluconate
   enzyme: no enzyme assigned
   note: natural substrates
   ids: MetaCyc TRANS-RXN0-209
2081. putrescine + L-ornithine = putrescine + L-ornithine
   enzyme: no enzyme assigned
   note: natural substrates
   ids: MetaCyc TRANS-RXN0-211
2082. H+ + cadaverine = H+ + cadaverine
   enzyme: no enzyme assigned
   note: natural substrates
   ids: MetaCyc TRANS-RXN0-212
2083. pyridoxamine = pyridoxamine
   enzyme: no enzyme assigned
   note: natural substrates
   ids: MetaCyc TRANS-RXN0-213
2084. pyridoxal = pyridoxal
   enzyme: no enzyme assigned
   note: natural substrates
   ids: MetaCyc TRANS-RXN0-214
2085. H+ + L-galactonate = L-galactonate + H+
   enzyme: no enzyme assigned
   note: natural substrates
   ids: MetaCyc TRANS-RXN0-227
2086. H+ + 5-dehydro-D-gluconate = 5-dehydro-D-gluconate + H+
   enzyme: no enzyme assigned
   note: natural substrates
   ids: MetaCyc TRANS-RXN0-228
2087. 4-hydroxybenzoate + H+ = 4-hydroxybenzoate + H+
   enzyme: no enzyme assigned
   note: natural substrates
   ids: MetaCyc TRANS-RXN0-233
2088. Na+ + 2,3-didehydro-L-gulonate = Na+ + 2,3-didehydro-L-gulonate
   enzyme: no enzyme assigned
   note: natural substrates
   ids: MetaCyc TRANS-RXN0-235
2089. H+ + L-lyxopyranose = H+ + L-lyxopyranose
   enzyme: no enzyme assigned
   note: natural substrates
   ids: MetaCyc TRANS-RXN0-236
2090. biotin = biotin
   enzyme: no enzyme assigned
   note: natural substrates
   ids: MetaCyc TRANS-RXN0-240
2091. H+ + Cd2+ = H+ + Cd2+
   enzyme: no enzyme assigned
   note: natural substrates
   ids: MetaCyc TRANS-RXN0-244
2092. H+ + N-acetyl-beta-D-glucosamine-1,6-anhydro-N-acetyl-beta-D-muramate = H+ + N-acetyl-beta-D-glucosamine-1,6-anhydro-N-acetyl-beta-D-muramate
   enzyme: no enzyme assigned
   note: natural substrates
   ids: MetaCyc TRANS-RXN0-258
2093. amino acid = amino acid
   enzyme: no enzyme assigned
   note: natural substrates, generic
   ids: MetaCyc TRANS-RXN0-265,TRANS-RXN0-612
2094. H+ + spermidine = H+ + spermidine
   enzyme: no enzyme assigned
   note: natural substrates
   ids: MetaCyc TRANS-RXN0-266
2095. H+ + tripeptide = H+ + tripeptide
   enzyme: no enzyme assigned
   note: natural substrates, generic
   ids: MetaCyc TRANS-RXN0-267
2096. L-valine = L-valine
   enzyme: no enzyme assigned
   note: natural substrates
   ids: MetaCyc TRANS-RXN0-269
2097. H+ + L-leucine = H+ + L-leucine
   enzyme: no enzyme assigned
   note: natural substrates
   ids: MetaCyc TRANS-RXN0-270
2098. octanoate = octanoate
   enzyme: no enzyme assigned
   note: natural substrates
   ids: MetaCyc TRANS-RXN0-272
2099. dimethyl sulfoxide = dimethyl sulfoxide
   enzyme: no enzyme assigned
   note: Dimethyl sulfoxide diffuses across cell membranes; dimethyl sulfoxide interacts with phospholipids and may enhance the diffusion of other substances (see |CITS: [9724923]|.; natural substrates
   ids: MetaCyc TRANS-RXN0-273
2100. 4-hydroxybenzyl alcohol = 4-hydroxybenzyl alcohol
   enzyme: no enzyme assigned
   note: natural substrates
   ids: MetaCyc TRANS-RXN0-274
2101. partially deacetylated poly-beta-1,6-N-acetyl-D-glucosamine = partially deacetylated poly-beta-1,6-N-acetyl-D-glucosamine
   enzyme: no enzyme assigned
   note: natural substrates, generic, polymer
   ids: MetaCyc TRANS-RXN0-275
2102. 4-amino-4-deoxy-alpha-L-arabinopyranosyl ditrans,octacis-undecaprenyl phosphate = 4-amino-4-deoxy-alpha-L-arabinopyranosyl ditrans,octacis-undecaprenyl phosphate
   enzyme: no enzyme assigned
   note: natural substrates
   ids: MetaCyc TRANS-RXN0-276
2103. (R)-lipoate = (R)-lipoate
   enzyme: no enzyme assigned
   note: natural substrates
   ids: MetaCyc TRANS-RXN0-278
2104. H+ + Cu+ = H+ + Cu+
   enzyme: no enzyme assigned
   note: natural substrates
   ids: MetaCyc TRANS-RXN0-280
2105. acetoacetate = acetoacetate
   enzyme: no enzyme assigned
   note: natural substrates
   ids: MetaCyc TRANS-RXN0-281
2106. 3-phenylpropanoate = 3-phenylpropanoate
   enzyme: no enzyme assigned
   note: natural substrates
   ids: MetaCyc TRANS-RXN0-282
2107. cob(II)inamide + H+ = cob(II)inamide + H+
   enzyme: no enzyme assigned
   note: natural substrates
   ids: MetaCyc TRANS-RXN0-283
2108. phenylacetaldehyde = phenylacetaldehyde
   enzyme: no enzyme assigned
   note: natural substrates
   ids: MetaCyc TRANS-RXN0-284
2109. dipeptide + H+ = dipeptide + H+
   enzyme: no enzyme assigned
   note: natural substrates, generic
   ids: MetaCyc TRANS-RXN0-288
2110. N6-(1-deoxy-D-fructos-1-yl)-L-lysine = N6-(1-deoxy-D-fructos-1-yl)-L-lysine
   enzyme: no enzyme assigned
   note: natural substrates
   ids: MetaCyc TRANS-RXN0-417
2111. N6-(D-psicosyl)-L-lysine = N6-(D-psicosyl)-L-lysine
   enzyme: no enzyme assigned
   note: natural substrates
   ids: MetaCyc TRANS-RXN0-418
2112. (S)-(+)-allantoin = (S)-(+)-allantoin
   enzyme: no enzyme assigned
   note: natural substrates
   ids: MetaCyc TRANS-RXN0-444
2113. 1-deoxy-D-xylulose = 1-deoxy-D-xylulose
   enzyme: no enzyme assigned
   note: natural substrates
   ids: MetaCyc TRANS-RXN0-448
2114. N-(2,3-dihydroxybenzoyl)-L-serine = N-(2,3-dihydroxybenzoyl)-L-serine
   enzyme: no enzyme assigned
   note: natural substrates
   ids: MetaCyc TRANS-RXN0-449
2115. (R)-malate + H+ = (R)-malate + H+
   enzyme: no enzyme assigned
   note: natural substrates
   ids: MetaCyc TRANS-RXN0-451
2116. N-(4-aminobenzoyl)-L-glutamate + H+ = N-(4-aminobenzoyl)-L-glutamate + H+
   enzyme: no enzyme assigned
   note: natural substrates
   ids: MetaCyc TRANS-RXN0-452
2117. (2R,4S)-2-methyl-2,3,3,4-tetrahydroxytetrahydrofuran = (2R,4S)-2-methyl-2,3,3,4-tetrahydroxytetrahydrofuran
   enzyme: no enzyme assigned
   note: natural substrates
   ids: MetaCyc TRANS-RXN0-453
2118. 3-hydroxycinnamate + H+ = 3-hydroxycinnamate + H+
   enzyme: no enzyme assigned
   note: natural substrates
   ids: MetaCyc TRANS-RXN0-457
2119. methanol = methanol
   enzyme: no enzyme assigned
   note: natural substrates
   ids: MetaCyc TRANS-RXN0-459
2120. urea = urea
   enzyme: no enzyme assigned
   note: natural substrates
   ids: MetaCyc TRANS-RXN0-460
2121. 5-(methylsulfanyl)-D-ribose = 5-(methylsulfanyl)-D-ribose
   enzyme: no enzyme assigned
   note: natural substrates
   ids: MetaCyc TRANS-RXN0-461,TRANS-RXN0-615
2122. 4-amino-2-methyl-5-pyrimidinemethanol = 4-amino-2-methyl-5-pyrimidinemethanol
   enzyme: no enzyme assigned
   note: natural substrates
   ids: MetaCyc TRANS-RXN0-462
2123. 5,6-dimethylbenzimidazole = 5,6-dimethylbenzimidazole
   enzyme: no enzyme assigned
   note: natural substrates
   ids: MetaCyc TRANS-RXN0-463
2124. 5-(2-hydroxyethyl)-4-methylthiazole = 5-(2-hydroxyethyl)-4-methylthiazole
   enzyme: no enzyme assigned
   note: natural substrates
   ids: MetaCyc TRANS-RXN0-464
2125. 3-hydroxypropanoate = 3-hydroxypropanoate
   enzyme: no enzyme assigned
   note: natural substrates
   ids: MetaCyc TRANS-RXN0-465
2126. cinnamate = cinnamate
   enzyme: no enzyme assigned
   note: natural substrates
   ids: MetaCyc TRANS-RXN0-466
2127. (R)-propane-1,2-diol = (R)-propane-1,2-diol
   enzyme: no enzyme assigned
   note: natural substrates
   ids: MetaCyc TRANS-RXN0-467
2128. phosphate = phosphate
   enzyme: no enzyme assigned
   note: natural substrates
   ids: MetaCyc TRANS-RXN0-470
2129. 1-O-acetyl-alpha-maltose = 1-O-acetyl-alpha-maltose
   enzyme: no enzyme assigned
   note: natural substrates
   ids: MetaCyc TRANS-RXN0-473
2130. d-biotin d-sulfoxide = d-biotin d-sulfoxide
   enzyme: no enzyme assigned
   note: natural substrates
   ids: MetaCyc TRANS-RXN0-475
2131. ethanolamine = ethanolamine
   enzyme: no enzyme assigned
   note: natural substrates
   ids: MetaCyc TRANS-RXN0-476
2132. selenate + H2O + ATP = selenate + ADP + phosphate + H+
   enzyme: no enzyme assigned
   note: natural substrates
   ids: MetaCyc TRANS-RXN0-478
2133. selenite + H2O + ATP = selenite + ADP + phosphate + H+
   enzyme: no enzyme assigned
   note: natural substrates
   ids: MetaCyc TRANS-RXN0-479
2134. L-selenocysteine = L-selenocysteine
   enzyme: no enzyme assigned
   note: natural substrates
   ids: MetaCyc TRANS-RXN0-480
2135. 1-(beta-D ribofuranosyl)nicotinamide = 1-(beta-D ribofuranosyl)nicotinamide
   enzyme: no enzyme assigned
   note: natural substrates
   ids: MetaCyc TRANS-RXN0-481
2136. S-methyl-L-methionine = S-methyl-L-methionine
   enzyme: no enzyme assigned
   note: natural substrates
   ids: MetaCyc TRANS-RXN0-486
2137. glycine betaine = glycine betaine
   enzyme: no enzyme assigned
   note: natural substrates
   ids: MetaCyc TRANS-RXN0-490
2138. sulfadiazine + H+ = H+ + sulfadiazine
   enzyme: no enzyme assigned
   note: natural substrates
   ids: MetaCyc TRANS-RXN0-493
2139. D-serine = D-serine
   enzyme: no enzyme assigned
   note: natural substrates
   ids: MetaCyc TRANS-RXN0-495
2140. fluoride = fluoride
   enzyme: no enzyme assigned
   note: natural substrates
   ids: MetaCyc TRANS-RXN0-498
2141. D-tartrate + succinate = succinate + D-tartrate
   enzyme: no enzyme assigned
   note: natural substrates
   ids: MetaCyc TRANS-RXN0-499
2142. 4-methylphenol = 4-methylphenol
   enzyme: no enzyme assigned
   note: natural substrates
   ids: MetaCyc TRANS-RXN0-500
2143. D-fructofuranose 6-phosphate + phosphate = phosphate + D-fructofuranose 6-phosphate
   enzyme: no enzyme assigned
   note: natural substrates
   ids: MetaCyc TRANS-RXN0-501
2144. D-mannopyranose 6-phosphate + phosphate = phosphate + D-mannopyranose 6-phosphate
   enzyme: no enzyme assigned
   note: natural substrates
   ids: MetaCyc TRANS-RXN0-502
2145. propanoate = propanoate
   enzyme: no enzyme assigned
   note: natural substrates
   ids: MetaCyc TRANS-RXN0-505
2146. L-cystine = L-cystine
   enzyme: no enzyme assigned
   note: natural substrates
   ids: MetaCyc TRANS-RXN0-507
2147. hypotaurine = hypotaurine
   enzyme: no enzyme assigned
   note: natural substrates
   ids: MetaCyc TRANS-RXN0-509
2148. N-acetyl-DL-methionine + H2O + ATP = N-acetyl-DL-methionine + ADP + phosphate + H+
   enzyme: no enzyme assigned
   note: natural substrates
   ids: MetaCyc TRANS-RXN0-510
2149. L-methionine S-oxide + H2O + ATP = L-methionine S-oxide + phosphate + H+ + ADP
   enzyme: no enzyme assigned
   note: natural substrates
   ids: MetaCyc TRANS-RXN0-511
2150. L-cystathionine = L-cystathionine
   enzyme: no enzyme assigned
   note: natural substrates
   ids: MetaCyc TRANS-RXN0-512
2151. D-cystine = D-cystine
   enzyme: no enzyme assigned
   note: natural substrates
   ids: MetaCyc TRANS-RXN0-514
2152. (R)-lactate + H+ = (R)-lactate + H+
   enzyme: no enzyme assigned
   note: natural substrates
   ids: MetaCyc TRANS-RXN0-515
2153. C4-dicarboxylate + H+ = H+ + C4-dicarboxylate
   enzyme: no enzyme assigned
   note: natural substrates
   ids: MetaCyc TRANS-RXN0-517
2154. methyl-alpha-D-galactopyranoside + H+ = methyl-alpha-D-galactopyranoside + H+
   enzyme: no enzyme assigned
   note: natural substrates
   ids: MetaCyc TRANS-RXN0-519
2155. methyl-beta-D-galactoside + Na+ = methyl-beta-D-galactoside + Na+
   enzyme: no enzyme assigned
   note: natural substrates
   ids: MetaCyc TRANS-RXN0-520
2156. D-galactono-1,4-lactone = D-galactono-1,4-lactone
   enzyme: no enzyme assigned
   note: natural substrates
   ids: MetaCyc TRANS-RXN0-522
2157. D-glycerate + H+ = D-glycerate + H+
   enzyme: no enzyme assigned
   note: natural substrates
   ids: MetaCyc TRANS-RXN0-523
2158. thymine = thymine
   enzyme: no enzyme assigned
   note: natural substrates
   ids: MetaCyc TRANS-RXN0-524
2159. (3E,5Z)-tetradeca-3,5-dienoate = (3E,5Z)-tetradeca-3,5-dienoate
   enzyme: no enzyme assigned
   note: natural substrates
   ids: MetaCyc TRANS-RXN0-525
2160. methane = methane
   enzyme: no enzyme assigned
   note: natural substrates
   ids: MetaCyc TRANS-RXN0-526
2161. cholate = cholate
   enzyme: no enzyme assigned
   note: natural substrates
   ids: MetaCyc TRANS-RXN0-527
2162. salicyl alcohol = salicyl alcohol
   enzyme: no enzyme assigned
   note: natural substrates
   ids: MetaCyc TRANS-RXN0-528
2163. hydroquinone = hydroquinone
   enzyme: no enzyme assigned
   note: natural substrates
   ids: MetaCyc TRANS-RXN0-529
2164. lipopolysaccharide = lipopolysaccharide
   enzyme: no enzyme assigned
   note: natural substrates, generic, polymer
   ids: MetaCyc TRANS-RXN0-531
2165. glycine betaine + H+ = glycine betaine + H+
   enzyme: no enzyme assigned
   note: natural substrates
   ids: MetaCyc TRANS-RXN0-532
2166. choline + H+ = choline + H+
   enzyme: no enzyme assigned
   note: natural substrates
   ids: MetaCyc TRANS-RXN0-533
2167. L-glyceraldehyde 3-phosphate + phosphate = L-glyceraldehyde 3-phosphate + phosphate
   enzyme: no enzyme assigned
   note: natural substrates
   ids: MetaCyc TRANS-RXN0-534
2168. L-glyceraldehyde 3-phosphate = L-glyceraldehyde 3-phosphate
   enzyme: no enzyme assigned
   note: natural substrates
   ids: MetaCyc TRANS-RXN0-535
2169. DL-glyceraldehyde = DL-glyceraldehyde
   enzyme: no enzyme assigned
   note: natural substrates
   ids: MetaCyc TRANS-RXN0-536
2170. glycine = glycine
   enzyme: no enzyme assigned
   note: natural substrates
   ids: MetaCyc TRANS-RXN0-537
2171. pseudouridine + H+ = pseudouridine + H+
   enzyme: no enzyme assigned
   note: natural substrates
   ids: MetaCyc TRANS-RXN0-538
2172. ethidium = ethidium
   enzyme: no enzyme assigned
   note: natural substrates
   ids: MetaCyc TRANS-RXN0-539
2173. methyl-beta-D-galactoside + ATP + H2O = methyl-beta-D-galactoside + ADP + phosphate + H+
   enzyme: no enzyme assigned
   note: natural substrates
   ids: MetaCyc TRANS-RXN0-541
2174. ammonia = ammonia
   enzyme: no enzyme assigned
   note: natural substrates
   ids: MetaCyc TRANS-RXN0-544
2175. CO2 = CO2
   enzyme: no enzyme assigned
   note: natural substrates
   ids: MetaCyc TRANS-RXN0-545
2176. ethanol = ethanol
   enzyme: no enzyme assigned
   note: natural substrates
   ids: MetaCyc TRANS-RXN0-546
2177. poly-beta-1,6-N-acetyl-D-glucosamine = poly-beta-1,6-N-acetyl-D-glucosamine
   enzyme: no enzyme assigned
   note: natural substrates, generic, polymer
   ids: MetaCyc TRANS-RXN0-549
2178. carbon monoxide = carbon monoxide
   enzyme: no enzyme assigned
   note: natural substrates
   ids: MetaCyc TRANS-RXN0-556
2179. allantoin = allantoin
   enzyme: no enzyme assigned
   note: natural substrates
   ids: MetaCyc TRANS-RXN0-557
2180. 2-oxobutanoate = 2-oxobutanoate
   enzyme: no enzyme assigned
   note: natural substrates
   ids: MetaCyc TRANS-RXN0-558
2181. dihydroxyacetone = dihydroxyacetone
   enzyme: no enzyme assigned
   note: natural substrates
   ids: MetaCyc TRANS-RXN0-559
2182. uracil = uracil
   enzyme: no enzyme assigned
   note: natural substrates
   ids: MetaCyc TRANS-RXN0-560
2183. xanthine = xanthine
   enzyme: no enzyme assigned
   note: natural substrates
   ids: MetaCyc TRANS-RXN0-561
2184. hypoxanthine + H+ = hypoxanthine + H+
   enzyme: no enzyme assigned
   note: natural substrates
   ids: MetaCyc TRANS-RXN0-562
2185. indole = indole
   enzyme: no enzyme assigned
   note: natural substrates
   ids: MetaCyc TRANS-RXN0-563
2186. cyclic-AMP = cyclic-AMP
   enzyme: no enzyme assigned
   note: natural substrates
   ids: MetaCyc TRANS-RXN0-564
2187. GMP = GMP
   enzyme: no enzyme assigned
   note: natural substrates
   ids: MetaCyc TRANS-RXN0-565
2188. IMP = IMP
   enzyme: no enzyme assigned
   note: natural substrates
   ids: MetaCyc TRANS-RXN0-566
2189. L-lysine = L-lysine
   enzyme: no enzyme assigned
   note: natural substrates
   ids: MetaCyc TRANS-RXN0-569
2190. acetate + H+ = acetate + H+
   enzyme: no enzyme assigned
   note: natural substrates
   ids: MetaCyc TRANS-RXN0-571
2191. tellurite + Na+ = tellurite + Na+
   enzyme: no enzyme assigned
   note: natural substrates
   ids: MetaCyc TRANS-RXN0-576
2192. adenine = adenine
   enzyme: no enzyme assigned
   note: natural substrates
   ids: MetaCyc TRANS-RXN0-577
2193. guanine + H+ = guanine + H+
   enzyme: no enzyme assigned
   note: natural substrates
   ids: MetaCyc TRANS-RXN0-578
2194. hypoxanthine = hypoxanthine
   enzyme: no enzyme assigned
   note: natural substrates
   ids: MetaCyc TRANS-RXN0-579
2195. sulfate + H+ = sulfate + H+
   enzyme: no enzyme assigned
   note: natural substrates
   ids: MetaCyc TRANS-RXN0-586
2196. 1,6-anhydro-N-acetyl-beta-D-muramate = 1,6-anhydro-N-acetyl-beta-D-muramate
   enzyme: no enzyme assigned
   note: natural substrates
   ids: MetaCyc TRANS-RXN0-587
2197. cholate + H+ = H+ + cholate
   enzyme: no enzyme assigned
   note: natural substrates
   ids: MetaCyc TRANS-RXN0-588
2198. chenodeoxycholate + H+ = chenodeoxycholate + H+
   enzyme: no enzyme assigned
   note: natural substrates
   ids: MetaCyc TRANS-RXN0-592
2199. FMN = FMN
   enzyme: no enzyme assigned
   note: natural substrates
   ids: MetaCyc TRANS-RXN0-595
2200. drug = drug
   enzyme: no enzyme assigned
   note: natural substrates
   ids: MetaCyc TRANS-RXN0-596
2201. glycerol 1-phosphate = glycerol 1-phosphate
   enzyme: no enzyme assigned
   note: natural substrates
   ids: MetaCyc TRANS-RXN0-598
2202. inorganic compound = inorganic compound
   enzyme: no enzyme assigned
   note: natural substrates
   ids: MetaCyc TRANS-RXN0-600
2203. ion = ion
   enzyme: no enzyme assigned
   note: natural substrates
   ids: MetaCyc TRANS-RXN0-601
2204. organosulfur compound = organosulfur compound
   enzyme: no enzyme assigned
   note: natural substrates
   ids: MetaCyc TRANS-RXN0-604
2205. short-chain carboxylate = short-chain carboxylate
   enzyme: no enzyme assigned
   note: natural substrates
   ids: MetaCyc TRANS-RXN0-606
2206. short-chain fatty alcohol = short-chain fatty alcohol
   enzyme: no enzyme assigned
   note: natural substrates
   ids: MetaCyc TRANS-RXN0-607
2207. dicarboxylate = dicarboxylate
   enzyme: no enzyme assigned
   note: natural substrates
   ids: MetaCyc TRANS-RXN0-609
2208. nucleobase = nucleobase
   enzyme: no enzyme assigned
   note: natural substrates, protein
   ids: MetaCyc TRANS-RXN0-611
2209. inositol = inositol
   enzyme: no enzyme assigned
   note: natural substrates
   ids: MetaCyc TRANS-RXN0-614
2210. D-cystine + H+ = D-cystine + H+
   enzyme: no enzyme assigned
   note: natural substrates
   ids: MetaCyc TRANS-RXN0-616
2211. (S)-2-hydroxybutanoate + H+ = (S)-2-hydroxybutanoate + H+
   enzyme: no enzyme assigned
   note: natural substrates
   ids: MetaCyc TRANS-RXN0-622
2212. drug + H+ = drug + H+
   enzyme: no enzyme assigned
   note: natural substrates
   ids: MetaCyc TRANS-RXN0-628
2213. gentisate + H+ = gentisate + H+
   enzyme: no enzyme assigned
   note: natural substrates
   ids: MetaCyc TRANS-RXN18HP-97
2214. norfloxacin + H+ = norfloxacin + H+
   enzyme: no enzyme assigned
   note: natural substrates
   ids: MetaCyc TRANS-RXN2317-82
2215. D-or-L-glutamate + Na+ = D-or-L-glutamate + Na+
   enzyme: no enzyme assigned
   note: natural substrates
   ids: MetaCyc TRANS-RXN2DNV-145
2216. single-stranded DNA = single-stranded DNA
   enzyme: no enzyme assigned
   note: natural substrates, nucleotide
   ids: MetaCyc TRANS-RXN2DNV-94
2217. cobamide + ATP + H2O = cobamide + ADP + phosphate + H+
   enzyme: no enzyme assigned
   note: natural substrates
   ids: MetaCyc TRANS-RXN2G6Z-78
2218. riboflavin = riboflavin
   enzyme: no enzyme assigned
   note: natural substrates
   ids: MetaCyc TRANS-RXN2G6Z-79
2219. phosphate + Na+ = phosphate + Na+
   enzyme: no enzyme assigned
   note: natural substrates
   ids: MetaCyc TRANS-RXN66-1159
2220. L-glutamine + L-arginine = L-glutamine + L-arginine
   enzyme: no enzyme assigned
   note: natural substrates
   ids: MetaCyc TRANS-RXN66-1231